Ankrah2021 - Genome scale metabolic model of Drosophila gut microbe Acetobacter pomorum (BioModels MODEL2002040003): Terpenoid backbone biosynthesis
Organism: Acetobacter pomorum
11 reactions and 9 genes.

reaction | equation | compartment | EC | gene rule | PMID
DXPS: 1-deoxy-D-xylulose 5-phosphate synthase | Glyceraldehyde 3-phosphate + H+ + Pyruvate -> CO2 + 1-deoxy-D-xylulose 5-phosphate | cytoplasm | 2.2.1.7 | ApDm4_1583 or ApDm4_0258 | -
DXPRIi: 1-deoxy-D-xylulose reductoisomerase | 1-deoxy-D-xylulose 5-phosphate + H+ + Nicotinamide adenine dinucleotide phosphate - reduced -> 2-C-methyl-D-erythritol 4-phosphate + Nicotinamide adenine dinucleotide phosphate | cytoplasm | 1.1.1.267 | ApDm4_2665 | -
MEPCT: 2-C-methyl-D-erythritol 4-phosphate cytidylyltransferase | 2-C-methyl-D-erythritol 4-phosphate + CTP + H+ -> 4-(cytidine 5-diphospho)-2-C-methyl-D-erythritol + Diphosphate | cytoplasm | 2.7.7.60 | ApDm4_0027 | -
CDPMEK: 4-(cytidine 5'-diphospho)-2-C-methyl-D-erythritol kinase | 4-(cytidine 5-diphospho)-2-C-methyl-D-erythritol + ATP -> 2-phospho-4-(cytidine 5-diphospho)-2-C-methyl-D-erythritol + ADP + H+ | cytoplasm | 2.7.1.148 | - | -
MECDPS: 2-C-methyl-D-erythritol 2,4-cyclodiphosphate synthase | 2-phospho-4-(cytidine 5-diphospho)-2-C-methyl-D-erythritol -> 2-C-methyl-D-erythritol 2,4-cyclodiphosphate + CMP | cytoplasm | 4.6.1.12 | ApDm4_0027 | -
MECDPDH2: 2C-methyl-D-erythritol 2,4 cyclodiphosphate dehydratase | 2-C-methyl-D-erythritol 2,4-cyclodiphosphate + Nicotinamide adenine dinucleotide - reduced -> 1-hydroxy-2-methyl-2-(E)-butenyl 4-diphosphate + H2O + Nicotinamide adenine dinucleotide | cytoplasm | 1.17.7.1 | ApDm4_0688 | -
DMPPS: 1-hydroxy-2-methyl-2-(E)-butenyl 4-diphosphate reductase (dmpp) | 1-hydroxy-2-methyl-2-(E)-butenyl 4-diphosphate + H+ + Nicotinamide adenine dinucleotide - reduced -> Dimethylallyl diphosphate + H2O + Nicotinamide adenine dinucleotide | cytoplasm | 1.17.1.2 | ApDm4_1031 | -
DMATT: Dimethylallyltranstransferase | Dimethylallyl diphosphate + Isopentenyl diphosphate -> Geranyl diphosphate + Diphosphate | cytoplasm | 2.5.1.1 | ApDm4_0177 and ApDm4_0759 | -
GRTT: Geranyltranstransferase | Geranyl diphosphate + Isopentenyl diphosphate -> Farnesyl diphosphate + Diphosphate | cytoplasm | 2.5.1.10 | ApDm4_0177 and ApDm4_0759 | -
IPDPS: 1-hydroxy-2-methyl-2-(E)-butenyl 4-diphosphate reductase (ipdp) | 1-hydroxy-2-methyl-2-(E)-butenyl 4-diphosphate + H+ + Nicotinamide adenine dinucleotide - reduced -> H2O + Isopentenyl diphosphate + Nicotinamide adenine dinucleotide | cytoplasm | 1.17.1.2 | ApDm4_1031 | -
MEVK | ATP + (R)-Mevalonate -> R-5-Phosphomevalonate + ADP + H+ | cytoplasm | 2.7.1.36 | ApDm4_2429 | -

Genes: ApDm4_1583, ApDm4_0258, ApDm4_2665, ApDm4_0027, ApDm4_0688, ApDm4_1031, ApDm4_2429, ApDm4_0177, ApDm4_0759